Pathway figure: Taurine: A Maternally Derived Nutrient Linking Mother and Offspring
Paper: Taurine: A Maternally Derived Nutrient Linking Mother and Offspring. Shiro Tochitani. Metabolites. 2022 Mar;12(3):228. PMC8954275, F1

Caption: The principal pathway for the synthesis of taurine from methionine and cysteine.
